Amphotericin B
Macaca fascicularis, Comparative Toxicogenomics Database, MeSH D000666

Amphotericin B results in increased expression of protein:
- AMBP, HAVCR1, LCN2, SPP1 (PMID 28321043)
